# Exon junction complex

Organism: Homo sapiens

## Subunits
Spliceosome RNA helicase DDX39B (DDX39B, UniProt Q13838), EC 3.6.4.13. Component of the THO subcomplex of the TREX complex. The TREX complex specifically associates with spliced mRNA and not with unspliced pre-mRNA. It is recruited to spliced mRNAs by a transcription-independent mechanism. Binds to mRNA upstream of the exon-junction complex (EJC) and is recruited in a splicing- and cap-dependent manner to a region near the 5' end of the mRNA where it functions in mRNA export. The recruitment occurs via an interaction between ALYREF/THOC4 and the cap-binding protein NCBP1. DDX39B functions as a bridge between ALYREF/THOC4 and the THO complex. The TREX complex is essential for the export of Kaposi's sarcoma-associated herpesvirus (KSHV) intronless mRNAs and infectious virus production. The recruitment of the TREX complex to the intronless viral mRNA occurs via an interaction between KSHV ORF57 protein and ALYREF/THOC4. Splice factor that is required for the first ATP-dependent step in spliceosome assembly and for the interaction of U2 snRNP with the branchpoint. Has both RNA-stimulated ATP binding/hydrolysis activity and ATP-dependent RNA unwinding activity. Even with the stimulation of RNA, the ATPase activity is weak. Can only hydrolyze ATP but not other NTPs. The RNA stimulation of ATPase activity does not have a strong preference for the sequence and length of the RNA. However, ssRNA stimulates the ATPase activity much more strongly than dsRNA. Can unwind 5' or 3' overhangs or blunt end RNA duplexes in vitro. The ATPase and helicase activities are not influenced by U2AF2 and ALYREF/THOC4.
Eukaryotic initiation factor 4A-III (EIF4A3, UniProt P38919), EC 3.6.4.13. ATP-dependent RNA helicase. Component of a splicing-dependent multiprotein exon junction complex (EJC) deposited at splice junction on mRNAs. The EJC is a dynamic structure consisting of a few core proteins and several more peripheral nuclear and cytoplasmic associated factors that join the complex only transiently either during EJC assembly or during subsequent mRNA metabolism. Core components of the EJC, that remains bound to spliced mRNAs throughout all stages of mRNA metabolism, functions to mark the position of the exon-exon junction in the mature mRNA and thereby influences downstream processes of gene expression including mRNA splicing, nuclear mRNA export, subcellular mRNA localization, translation efficiency and nonsense-mediated mRNA decay (NMD). Constitutes at least part of the platform anchoring other EJC proteins to spliced mRNAs. Its RNA-dependent ATPase and RNA-helicase activities are induced by CASC3, but abolished in presence of the MAGOH/RBM8A heterodimer, thereby trapping the ATP-bound EJC core onto spliced mRNA in a stable conformation. The inhibition of ATPase activity by the MAGOH/RBM8A heterodimer increases the RNA-binding affinity of the EJC. Involved in translational enhancement of spliced mRNAs after formation of the 80S ribosome complex. Binds spliced mRNA in sequence-independent manner, 20-24 nucleotides upstream of mRNA exon-exon junctions. Shows higher affinity for single-stranded RNA in an ATP-bound core EJC complex than after the ATP is hydrolyzed.
Protein mago nashi homolog (MAGOH, UniProt P61326). Core component of the splicing-dependent multiprotein exon junction complex (EJC) deposited at splice junctions on mRNAs. The EJC is a dynamic structure consisting of core proteins and several peripheral nuclear and cytoplasmic associated factors that join the complex only transiently either during EJC assembly or during subsequent mRNA metabolism. The EJC marks the position of the exon-exon junction in the mature mRNA for the gene expression machinery and the core components remain bound to spliced mRNAs throughout all stages of mRNA metabolism thereby influencing downstream processes including nuclear mRNA export, subcellular mRNA localization, translation efficiency and nonsense-mediated mRNA decay (NMD). The MAGOH-RBM8A heterodimer inhibits the ATPase activity of EIF4A3, thereby trapping the ATP-bound EJC core onto spliced mRNA in a stable conformation. The MAGOH-RBM8A heterodimer interacts with the EJC key regulator WIBG/PYM leading to EJC disassembly in the cytoplasm and translation enhancement of EJC-bearing spliced mRNAs by recruiting them to the ribosomal 48S preinitiation complex. Involved in the splicing modulation of BCL2L1/Bcl-X (and probably other apoptotic genes); specifically inhibits formation of proapoptotic isoforms such as Bcl-X(S); the function is different from the established EJC assembly.
RNA-binding protein 8A (RBM8A, UniProt Q9Y5S9). Core component of the splicing-dependent multiprotein exon junction complex (EJC) deposited at splice junctions on mRNAs. The EJC is a dynamic structure consisting of core proteins and several peripheral nuclear and cytoplasmic associated factors that join the complex only transiently either during EJC assembly or during subsequent mRNA metabolism. The EJC marks the position of the exon-exon junction in the mature mRNA for the gene expression machinery and the core components remain bound to spliced mRNAs throughout all stages of mRNA metabolism thereby influencing downstream processes including nuclear mRNA export, subcellular mRNA localization, translation efficiency and nonsense-mediated mRNA decay (NMD). The MAGOH-RBM8A heterodimer inhibits the ATPase activity of EIF4A3, thereby trapping the ATP-bound EJC core onto spliced mRNA in a stable conformation. The MAGOH-RBM8A heterodimer interacts with the EJC key regulator WIBG/PYM leading to EJC disassembly in the cytoplasm and translation enhancement of EJC-bearing spliced mRNAs by recruiting them to the ribosomal 48S preinitiation complex. Its removal from cytoplasmic mRNAs requires translation initiation from EJC-bearing spliced mRNAs. Associates preferentially with mRNAs produced by splicing. Does not interact with pre-mRNAs, introns, or mRNAs produced from intronless cDNAs. Associates with both nuclear mRNAs and newly exported cytoplasmic mRNAs. The MAGOH-RBM8A heterodimer is a component of the nonsense mediated decay (NMD) pathway. Involved in the splicing modulation of BCL2L1/Bcl-X (and probably other apoptotic genes); specifically inhibits formation of proapoptotic isoforms such as Bcl-X(S); the function is different from the established EJC assembly.
RNA-binding protein with serine-rich domain 1 (RNPS1, UniProt Q15287). Part of pre- and post-splicing multiprotein mRNP complexes. Auxiliary component of the splicing-dependent multiprotein exon junction complex (EJC) deposited at splice junction on mRNAs. The EJC is a dynamic structure consisting of core proteins and several peripheral nuclear and cytoplasmic associated factors that join the complex only transiently either during EJC assembly or during subsequent mRNA metabolism. Component of the ASAP and PSAP complexes which bind RNA in a sequence-independent manner and are proposed to be recruited to the EJC prior to or during the splicing process and to regulate specific excision of introns in specific transcription subsets. The ASAP complex can inhibit RNA processing during in vitro splicing reactions. The ASAP complex promotes apoptosis and is disassembled after induction of apoptosis. Enhances the formation of the ATP-dependent A complex of the spliceosome. Involved in both constitutive splicing and, in association with SRP54 and TRA2B/SFRS10, in distinctive modulation of alternative splicing in a substrate-dependent manner. Involved in the splicing modulation of BCL2L1/Bcl-X (and probably other apoptotic genes); specifically inhibits formation of proapoptotic isoforms such as Bcl-X(S); the activity is different from the established EJC assembly and function. Participates in mRNA 3'-end cleavage. Involved in UPF2-dependent nonsense-mediated decay (NMD) of mRNAs containing premature stop codons. Also mediates increase of mRNA abundance and translational efficiency. Binds spliced mRNA 20-25 nt upstream of exon-exon junctions.
Serine/arginine repetitive matrix protein 1 (SRRM1, UniProt Q8IYB3). Part of pre- and post-splicing multiprotein mRNP complexes. Involved in numerous pre-mRNA processing events. Promotes constitutive and exonic splicing enhancer (ESE)-dependent splicing activation by bridging together sequence-specific (SR family proteins, SFRS4, SFRS5 and TRA2B/SFRS10) and basal snRNP (SNRP70 and SNRPA1) factors of the spliceosome. Stimulates mRNA 3'-end cleavage independently of the formation of an exon junction complex. Binds both pre-mRNA and spliced mRNA 20-25 nt upstream of exon-exon junctions. Binds RNA and DNA with low sequence specificity and has similar preference for either double- or single-stranded nucleic acid substrates.
THO complex subunit 4 (ALYREF, UniProt Q86V81). Export adapter involved in nuclear export of spliced and unspliced mRNA. Binds mRNA which is thought to be transferred to the NXF1-NXT1 heterodimer for export (TAP/NFX1 pathway). Component of the TREX complex which is thought to couple mRNA transcription, processing and nuclear export, and specifically associates with spliced mRNA and not with unspliced pre-mRNA. TREX is recruited to spliced mRNAs by a transcription-independent mechanism, binds to mRNA upstream of the exon-junction complex (EJC) and is recruited in a splicing- and cap-dependent manner to a region near the 5' end of the mRNA where it functions in mRNA export to the cytoplasm. TREX recruitment occurs via an interaction between ALYREF/THOC4 and the cap-binding protein NCBP1. The TREX complex is essential for the export of Kaposi's sarcoma-associated herpesvirus (KSHV) intronless mRNAs and infectious virus production; ALYREF/THOC4 mediates the recruitment of the TREX complex to the intronless viral mRNA. Required for TREX complex assembly and for linking DDX39B to the cap-binding complex (CBC). In conjunction with THOC5 functions in NXF1-NXT1 mediated nuclear export of HSP70 mRNA; both proteins enhance the RNA binding activity of NXF1 and are required for NXF1 localization to the nuclear rim. Involved in the nuclear export of intronless mRNA; proposed to be recruited to intronless mRNA by ATP-bound DDX39B. Involved in transcription elongation and genome stability.
Regulator of nonsense transcripts 3B (UPF3B, UniProt Q9BZI7). Involved in nonsense-mediated decay (NMD) of mRNAs containing premature stop codons by associating with the nuclear exon junction complex (EJC) and serving as link between the EJC core and NMD machinery. Recruits UPF2 at the cytoplasmic side of the nuclear envelope and the subsequent formation of an UPF1-UPF2-UPF3 surveillance complex (including UPF1 bound to release factors at the stalled ribosome) is believed to activate NMD. In cooperation with UPF2 stimulates both ATPase and RNA helicase activities of UPF1. Binds spliced mRNA upstream of exon-exon junctions. In vitro, stimulates translation; the function is independent of association with UPF2 and components of the EJC core.